Curated chemical-gene interactions, Comparative Toxicogenomics Database
Organism: Sus scrofa

Interactions in context:
- the compound inhibits the reaction [ABCB4 protein results in increased export of Phosphatidylcholines] (PMID 21056966)

Effects on cell and tissue processes:
- Isoproterenol inhibits the reaction [the compound results in decreased regulation of heart rate], in Heart (PMID 8426013)
- the compound results in decreased regulation of heart rate, in Heart (PMID 8426013)
- [Ketoconazole results in decreased xenobiotic metabolic process] which results in decreased metabolism of the compound, in Microsomes, Liver (PMID 21447389)

Compound: Verapamil (MeSH D014700)
